zon (ZFIN:ZDB-GENE-070117-2488)
GO-CAM causal activity model. Organism: Danio rerio.

Annotated activities:
- ZDB-GENE-070117-2488 acts causally upstream of or within ventricular system development [PMID 9007238]
- ZDB-GENE-070117-2488 acts causally upstream of or within brain development [PMID 19051268]